N-tetracosanoylsphinganine + H2O = tetracosanoate + sphinganine
Rhea reaction RHEA:33843

Left side:
- N-tetracosanoylsphinganine: CHEBI:52961; formula C42H85NO3, charge 0; SMILES CCCCCCCCCCCCCCCCCCCCCCCC(=O)N[C@@H](CO)[C@H](O)CCCCCCCCCCCCCCC
- H2O [water]: CHEBI:15377; formula H2O, charge 0; SMILES O
Right side:
- tetracosanoate: CHEBI:31014; formula C24H47O2, charge -1; SMILES CCCCCCCCCCCCCCCCCCCCCCCC(=O)[O-]
- sphinganine [sphinganine(1+)]: CHEBI:57817; formula C18H40NO2, charge 1; SMILES CCCCCCCCCCCCCCC[C@@H](O)[C@@H]([NH3+])CO
Reaction SMILES (left to right): CCCCCCCCCCCCCCCCCCCCCCCC(=O)N[C@@H](CO)[C@H](O)CCCCCCCCCCCCCCC.[H]O[H]>>CCCCCCCCCCCCCCCCCCCCCCCC(=O)[O-].CCCCCCCCCCCCCCC[C@@H](O)[C@@H]([NH3+])CO
Status: approved, chemically balanced.
Specific form of: an N-acylsphinganine + H2O = sphinganine + a fatty acid (RHEA:33551)
